yrdA
Escherichia coli K-12 MG1655, RegulonDB 14.5

Location: 3429236-3429790, forward strand
Promoter sequences: the transcription start is the capital letter

Genes in order:
1. yrdA (b3279): hexapeptide repeats-containing protein YrdA

Transcription units:
- yrdA, from promoter yrdAp (sigma32). Weak evidence, PMID 31639222.
